Mir29c (MGI:MGI:2676906)
Organism: Mus musculus
Type: Gene Ontology causal activity model

Annotated activities:
- Mir29c acts causally upstream of or within cellular response to ethanol [PMID 19091803]
- Mir29c acts causally upstream of or within negative regulation of gene expression [PMID 21522133]
- Mir29c acts causally upstream of or within tissue remodeling [PMID 18723672]
- Mir29c acts causally upstream of or within cellular hyperosmotic salinity response [PMID 17028171]
- Mir29c acts causally upstream of or within cellular response to amino acid stimulus (occurs in liver) [PMID 20548288]
- Mir29c acts causally upstream of or within cellular response to leukemia inhibitory factor [PMID 20439489]